Reaction: NADH (MNXM10) + (S)-2-methyl-3-oxopropanoate (MNXM1105058) + H(+) (MNXM1) = (S)-3-hydroxy-2-methylpropanoate (MNXM1105921) + NAD(+) (MNXM8)
Mass and charge balanced.
Compounds:
- NADH (MNXM10; chebi:57945), C21H27N7O14P2, charge -2, SMILES NC(=O)C1=CN([C@@H]2O[C@H](COP(=O)([O-])OP(=O)([O-])OC[C@H]3O[C@@H](N4C=NC5=C4N=CN=C5N)[C@H](O)[C@@H]3O)[C@@H](O)[C@H]2O)C=CC1
- (S)-2-methyl-3-oxopropanoate (MNXM1105058; chebi:62413), C4H5O3, charge -1, SMILES C[C@@H](C=O)C(=O)[O-]
- H(+) (MNXM1; mnx:PROTON), H, charge 1, SMILES [H+]
- (S)-3-hydroxy-2-methylpropanoate (MNXM1105921; chebi:62638), C4H7O3, charge -1, SMILES C[C@@H](CO)C(=O)[O-]
- NAD(+) (MNXM8; chebi:57540), C21H26N7O14P2, charge -1, SMILES NC(=O)C1=CC=C[N+]([C@@H]2O[C@H](COP(=O)([O-])OP(=O)([O-])OC[C@H]3O[C@@H](N4C=NC5=C4N=CN=C5N)[C@H](O)[C@@H]3O)[C@@H](O)[C@H]2O)=C1

The same reaction in each source database:
- BiGG: H+ + Nicotinamide adenine dinucleotide - reduced + S  Methylmalonate semialdehyde C4H5O3 = Nicotinamide adenine dinucleotide + 3-Hydroxy-2-methylpropanoate
- BiGG: H+ + Nicotinamide adenine dinucleotide - reduced + (S)-Methylmalonate semialdehyde = Nicotinamide adenine dinucleotide + 3-Hydroxy-2-methylpropanoate
- KEGG: (S)-3-Hydroxyisobutyrate + NAD+ <=> (S)-Methylmalonate semialdehyde + NADH + H+
- MetaCyc: (S)-3-hydroxy-isobutanoate + NAD+ => H+ + NADH + (S)-methylmalonate-semialdehyde
- Rhea: (S)-3-hydroxy-2-methylpropanoate + NAD(+) = (S)-2-methyl-3-oxopropanoate + NADH + H(+)
- SABIO-RK: NAD+ + (S)-3-Hydroxyisobutyrate = NADH + H+ + (S)-Methylmalonate semialdehyde
- ModelSEED: NAD + (S)-3-Hydroxyisobutyric acid = NADH + H+ + (S)-Methylmalonate semialdehyde
- VMH: Nicotinamide adenine dinucleotide + 3-hydroxy-2-methylpropanoate => h + Nicotinamide adenine dinucleotide - reduced + (S)-Methylmalonate semialdehyde

Names: 3-hydroxyacyl-CoA dehydrogenase; 3 hydroxyacyl CoA dehydrogenase; 3-hydroxyisobutyrate dehydrogenase; 3-hydroxy-2-methylpropanoate:NAD+ oxidoreductase; 3-HYDROXYISOBUTYRATE-DEHYDROGENASE-RXN.c; beta-hydroxyisobutyrate dehydrogenase; 3-HYDROXYISOBUTYRATE-DEHYDROGENASE-RXN.e; 3-HYDROXYISOBUTYRATE-DEHYDROGENASE-RXN.n; 2-hydroxymethylglutarate dehydrogenase
EC numbers: 1.1.1.291 (2-hydroxymethylglutarate dehydrogenase); 1.1.1.31 (3-hydroxyisobutyrate dehydrogenase); 1.1.1.35 (3-hydroxyacyl-CoA dehydrogenase)
Source identifiers: BiGG HACOADm, BiGG HACOADr, BiGG HIBDkt, KEGG R05066, MetaCyc 3-HYDROXYISOBUTYRATE-DEHYDROGENASE-RXN, Rhea 31275, SABIO-RK 4693, ModelSEED rxn17758, ModelSEED rxn37954, ModelSEED rxn37955, VMH HIBDkt
MetaNetX MNXR100553
